MNXR94843: 4 Hydroxyphenylpyruvateoxygen oxidoreductase

Reaction: CO2 (MNXM13) + homogentisate (MNXM345) = 3-(4-hydroxyphenyl)pyruvate (MNXM153) + O2 (MNXM735438)
Mass and charge balanced.
Compounds:
- CO2 (MNXM13; chebi:16526), CO2, charge 0, SMILES O=C=O
- homogentisate (MNXM345; chebi:16169), C8H7O4, charge -1, SMILES O=C([O-])CC1=CC(O)=CC=C1O
- 3-(4-hydroxyphenyl)pyruvate (MNXM153; chebi:36242), C9H7O4, charge -1, SMILES O=C([O-])C(=O)CC1=CC=C(O)C=C1
- O2 (MNXM735438; chebi:15379), O2, charge 0, SMILES O=O
EC numbers: 1.13.11.27 (4-hydroxyphenylpyruvate dioxygenase)

The same reaction in each source database:
- BiGG 34HPPOR (4 Hydroxyphenylpyruvateoxygen oxidoreductase): CO2 CO2 + Homogentisate C8H7O4 = 3-(4-Hydroxyphenyl)pyruvate + O2 O2
- KEGG R02521 (4-hydroxyphenylpyruvate:oxygen oxidoreductase (hydroxylating,decarboxylating)): 3-(4-Hydroxyphenyl)pyruvate + Oxygen <=> Homogentisate + CO2
- MetaCyc 4-HYDROXYPHENYLPYRUVATE-DIOXYGENASE-RXN: 3-(4-hydroxyphenyl)pyruvate + dioxygen => CO2 + homogentisate
- Rhea 16189: 3-(4-hydroxyphenyl)pyruvate + O2 = homogentisate + CO2
- SABIO-RK 2446: O2 + 3-(4-Hydroxyphenyl)pyruvate = CO2 + Homogentisate
- ModelSEED rxn01827 (4-Hydroxyphenylpyruvate:oxygen oxidoreductase (hydroxylating,decarboxylating); (hydroxylating,decarboxylating); 4-Hydroxyphenylpyruvate:oxygen oxidoreductase; 4-hydroxyphenylpyruvate dioxygenase; 4-hydroxyphenylpyruvate:oxygen oxidoreductase (hydroxylating, decarboxylating); 4-hydroxyphenylpyruvic acid dioxygenase; R02521; p-hydroxyphenylpyruvate dioxygenase; p-hydroxyphenylpyruvate hydroxylase; p-hydroxyphenylpyruvate oxidase; p-hydroxyphenylpyruvic acid hydroxylase; p-hydroxyphenylpyruvic hydroxylase; p-hydroxyphenylpyruvic oxidase): O2 + p-hydroxyphenylpyruvate = CO2 + Homogentisate
- ModelSEED rxn32483 (4-hydroxyphenylpyruvate dioxygenase; (hydroxylating,decarboxylating); 4-Hydroxyphenylpyruvate:oxygen oxidoreductase; 4-Hydroxyphenylpyruvate:oxygen oxidoreductase (hydroxylating,decarboxylating); 4-hydroxyphenylpyruvate:oxygen oxidoreductase (hydroxylating, decarboxylating); 4-hydroxyphenylpyruvic acid dioxygenase; p-hydroxyphenylpyruvate dioxygenase; p-hydroxyphenylpyruvate hydroxylase; p-hydroxyphenylpyruvate oxidase; p-hydroxyphenylpyruvic acid hydroxylase; p-hydroxyphenylpyruvic hydroxylase; p-hydroxyphenylpyruvic oxidase; rxn110_m): O2 + p-hydroxyphenylpyruvate = CO2 + Homogentisate
- ModelSEED rxn32486 (4-HYDROXYPHENYLPYRUVATE-DIOXYGENASE-RXN.d; (hydroxylating,decarboxylating); 4-Hydroxyphenylpyruvate:oxygen oxidoreductase; 4-Hydroxyphenylpyruvate:oxygen oxidoreductase (hydroxylating,decarboxylating); 4-hydroxyphenylpyruvate dioxygenase; 4-hydroxyphenylpyruvate:oxygen oxidoreductase (hydroxylating, decarboxylating); 4-hydroxyphenylpyruvic acid dioxygenase; p-hydroxyphenylpyruvate dioxygenase; p-hydroxyphenylpyruvate hydroxylase; p-hydroxyphenylpyruvate oxidase; p-hydroxyphenylpyruvic acid hydroxylase; p-hydroxyphenylpyruvic hydroxylase; p-hydroxyphenylpyruvic oxidase): O2 + p-hydroxyphenylpyruvate = CO2 + Homogentisate
- ModelSEED rxn37995 (4-HYDROXYPHENYLPYRUVATE-DIOXYGENASE-RXN.e; (hydroxylating,decarboxylating); 4-Hydroxyphenylpyruvate:oxygen oxidoreductase; 4-Hydroxyphenylpyruvate:oxygen oxidoreductase (hydroxylating,decarboxylating); 4-hydroxyphenylpyruvate dioxygenase; 4-hydroxyphenylpyruvate:oxygen oxidoreductase (hydroxylating, decarboxylating); 4-hydroxyphenylpyruvic acid dioxygenase; p-hydroxyphenylpyruvate dioxygenase; p-hydroxyphenylpyruvate hydroxylase; p-hydroxyphenylpyruvate oxidase; p-hydroxyphenylpyruvic acid hydroxylase; p-hydroxyphenylpyruvic hydroxylase; p-hydroxyphenylpyruvic oxidase): O2 + p-hydroxyphenylpyruvate = CO2 + Homogentisate
- VMH 34HPPOR: O2 + 3-(4-hydroxyphenyl)pyruvate => Carbon dioxide + homogentisate
